# spore germination protein
KEGG ortholog K06312
Symbol: yndF

## Functional classification
KEGG Orthology (KO) > Not Included in Pathway or Brite > Unclassified: signaling and cellular processes > Cell growth

## Genes in model organisms
Bacillus subtilis subsp. subtilis 168: yndF

## References
Paidhungat M and Setlow P. Role of ger proteins in nutrient and nonnutrient triggering of spore germination in Bacillus subtilis. J Bacteriol 182:2513-9 (2000) PMID:10762253
